RHEA:61904: betaenone A + NADPH + O2 + H(+) = stemphyloxin II + NADP(+) + H2O

Participants:
- betaenone A: CHEBI:145055; formula C21H34O5, charge 0; SMILES CC[C@@H](C)[C@@H]1[C@]2(C)C(=O)/C(=C\O)[C@@](O)([C@H]3C[C@](C)(O)C[C@@H](C)[C@@H]32)[C@@]1(C)O
- NADPH [NADPH(4−)]: CHEBI:57783; formula C21H26N7O17P3, charge -4; SMILES NC(=O)C1=CN([C@@H]2O[C@H](COP(=O)([O-])OP(=O)([O-])OC[C@H]3O[C@@H](n4cnc5c(N)ncnc54)[C@H](OP(=O)([O-])[O-])[C@@H]3O)[C@@H](O)[C@H]2O)C=CC1
- O2 [dioxygen]: CHEBI:15379; formula O2, charge 0; SMILES O=O
- H(+) [hydron]: CHEBI:15378; formula H, charge 1; SMILES [H+]
- stemphyloxin II: CHEBI:145066; formula C21H34O6, charge 0; SMILES CC[C@@H](CO)[C@@H]1[C@]2(C)C(=O)/C(=C\O)[C@@](O)([C@H]3C[C@](C)(O)C[C@@H](C)[C@@H]32)[C@@]1(C)O
- NADP(+) [NADP(3−)]: CHEBI:58349; formula C21H25N7O17P3, charge -3; SMILES NC(=O)c1ccc[n+]([C@@H]2O[C@H](COP(=O)([O-])OP(=O)([O-])OC[C@H]3O[C@@H](n4cnc5c(N)ncnc54)[C@H](OP(=O)([O-])[O-])[C@@H]3O)[C@@H](O)[C@H]2O)c1
- H2O [water]: CHEBI:15377; formula H2O, charge 0; SMILES O
Reaction SMILES (left to right): [H][C@]12C[C@](C)(O)C[C@@]([H])(C)[C@]1([H])[C@@]1(C)C(=O)/C(=C\O)[C@]2(O)[C@@](C)(O)[C@]1([H])[C@H](C)CC.NC(=O)C1=CN([C@@H]2O[C@H](COP(=O)([O-])OP(=O)([O-])OC[C@H]3O[C@@H](N4C=NC5=C4N=CN=C5N)[C@H](OP(=O)([O-])[O-])[C@@H]3O)[C@@H](O)[C@H]2O)C=CC1.O=O.[H+]>>[H][C@]12C[C@](C)(O)C[C@@]([H])(C)[C@]1([H])[C@@]1(C)C(=O)/C(=C\O)[C@]2(O)[C@@](C)(O)[C@]1([H])[C@@H](CC)CO.NC(=O)C1=CC=C[N+]([C@@H]2O[C@H](COP(=O)([O-])OP(=O)([O-])OC[C@H]3O[C@@H](N4C=NC5=C4N=CN=C5N)[C@H](OP(=O)([O-])[O-])[C@@H]3O)[C@@H](O)[C@H]2O)=C1.[H]O[H]
Status: approved, chemically balanced.

Enzymes curated in Swiss-Prot (1 proteins, 1 organisms):
- Parastagonospora nodorum (strain SN15 / ATCC MYA-4574 / FGSC 10173) (Glume blotch fungus) (Phaeosphaeria nodorum): sthD, Cytochrome P450 monooxygenase sthD (Q0UK51; physiological direction left-to-right; experimental; PMID:31553484)

Literature: PMID:31553484
